Reaction: p-Coumaroyl-D-glucose + UDP = UDP-alpha-D-glucose + 4-coumarate
Not balanced or not checked.
Compounds:
- p-Coumaroyl-D-glucose (MNXM1099774; sabiorkM:30268)
- UDP (MNXM1102128; chebi:58223), C9H11N2O12P2, charge -3, SMILES O=C1C=CN([C@@H]2O[C@H](COP(=O)([O-])OP(=O)([O-])[O-])[C@@H](O)[C@H]2O)C(=O)N1
- UDP-alpha-D-glucose (MNXM1364019; chebi:58885), C15H22N2O17P2, charge -2, SMILES O=C1C=CN([C@@H]2O[C@H](COP(=O)([O-])OP(=O)([O-])O[C@H]3O[C@H](CO)[C@@H](O)[C@H](O)[C@H]3O)[C@@H](O)[C@H]2O)C(=O)N1
- 4-coumarate (MNXM1370020; chebi:32373), C9H7O3, charge -1, SMILES O=C([O-])C=CC1=CC=C(O)C=C1

The same reaction in each source database:
- SABIO-RK: UDPglucose + 4-Coumarate = UDP + p-Coumaroyl-D-glucose

Names: hydroxycinnamate 4-beta-glucosyltransferase
EC numbers: 2.4.1.126 (hydroxycinnamate 4-beta-glucosyltransferase)
Source identifiers: SABIO-RK 14462
MetaNetX MNXR172324
